Pathway figure: Bioactive effect of Trp metabolites in bone-related cells
Paper: Aberrant Tryptophan Metabolism Manipulates Osteochondral Homeostasis. Tingwen Xiang, et al. Research (Wash D C). 2025 Jun 10;8(NA). PMC12150400, F2
Possible Homo sapiens genes, matched automatically to the figure's text: AHR, NFATC1, FOXO3, SMAD1, MSC, COA1, SIRT1, PCNA, SMAD4, CCN2, NANOG, CXCL12, CXCR4, ACKR3, RUNX2, ADAMTS4, AANAT, GAST, SOX9

Caption: The bioactive effect of Trp metabolites in bone-related cells. Osteoblastic cell: Trp improved mRNA levels of Nanog and Oct-4 to maintain stemness, up-regulated osteogenic markers OPN and OCN, and decreased PPAR-γ and LPL to promote osteogenesis. Kyn up-regulated CYP1A1 and CYP1B1 expression to generate ROS. Kyn inhibited Runx2 expression and generated calcified matrix by damaging ATP production. Kyn could up-regulate miR-29b-1-5p to decrease CXCL12, CXCR4, and ACKR3 partially through the AhR pathway to inhibit osteogenic differentiation. PICA promoted the expression of osteogenic genes Runx2 and OCN to protect bone formation. 5-HT activated HTR1B to diminish phosphorylation of CREB and suppress CyclinD1. 5-HT also targets HTR2a and HTR2b to activate the PLC-IP3/DAG-PKC signaling pathway to enhance OB proliferation. Melatonin conversed the inhibitory effects of TNF-α on osteogenic differentiation, curbed the MT2-mediated NF-κB signaling pathway, and activated AMPK signaling, up-regulating Foxo3a and Runx2. Melatonin facilitated Osterix expression through PKA and PKC signaling pathways and up-regulated ZIP-1 to promote bone mineralization. Melatonin could suppress the expression of circ_0003865 to regulate GAS1 translationally by sponging miR-3653-3p to enhance osteogenic differentiation. Melatonin also promoted NSD2 expression by targeting MT1/2 to manage H3K36me2 and H3K27me3 modification, increasing Runx2 and BGLAP expression. IS inhibited ERK and p38 MAPK pathway through the AhR signaling. Osteoclastic cell: Kyn activated AhR to up-regulate c-Fos and NFATc1, as well as Blimp1, Cyp1b1, and Cyp1a2 expression, and enhanced NF-κB pathways to promote OC differentiation. Melatonin inhibited osteoclastogenesis through the miR-882/Rev-erbα axis and induced ROS. IPA enhanced PXR/P65 complex synthesis. IS affected the NFATc1 expression mediated by AhR signaling pathways in a time- and dose-dependent manner. Chondrocyte: 5-HT facilitated CCN2 production engaged by 5-HTR2A in the growth plates and reduced CCN2 generation through 5-HTR2B in articular cartilage. 5-HT can stimulate phospholipase A2 to increase collagenase type II activity, causing cartilage damage. Melatonin up-regulated Aanat, Mt1, Mt2, and Pthrp expression, subsequently followed by increased levels of Sox9 and Ihh. Besides, Bmal1 expression was enhanced, whereas Per1 expression was reduced. Melatonin facilitated the cartilage matrix synthesis via the TGF-β signaling pathway. Melatonin down-regulated the expression of MMP-13 and ADAMTS4 and promoted Col2A1 expression. Melatonin also inhibited the MAPK signaling pathway to repress IL-1β and TNF-α and was involved in activating the Wnt/β-catenin signaling pathway and inactivating the NF-κB signaling pathway. Melatonin maintained mitochondrial redox balance and repressed oxidative stress by modulating the AMPK/Foxo3 pathways. Melatonin enhanced the expression of Sirt1, inhibiting IRE1α-XBP1S-CHOP to alleviate ERS and curtailing EPC calcification. High melatonin concentrations impeded the chondrocyte proliferation and differentiation by down-regulating the Col2 and aggrecan expression and reduced the protein expression levels of PCNA, Sox9, and Smad4. Melatonin also up-regulated the expression of miR-526b-3p and miR-590-5p, which in turn boosted the phosphorylation of SMAD1 by targeting SMAD7, ultimately promoting chondrogenic differentiation. [All original elements used in the schematic figures are acquired from Servier Medical Art (http://smart.servier.com/).]
